A KEGG ortholog group

[Functional classification]
  KEGG Orthology (KO) > Brite Hierarchies > Protein families: genetic information processing > Transcription factors
  Transcription factors > Prokaryotic type > Helix-turn-helix > GntR family

The ortholog described above: GntR family transcriptional regulator
KEGG ortholog K03710

[Genes in model organisms]
  Bacillus subtilis subsp. subtilis 168: ymfC
  Mycobacterium tuberculosis H37Rv: Rv0792c
  Pseudomonas aeruginosa PAO1: PA2299

[Cross-references]
  COG: COG2188
